bixin biosynthesis (MetaCyc pathway)

5 reactions in ModelSEED biochemistry, ordered through shared intermediates.

1. 2 O2 + Lycopene => 2 Sulcatone + bixin aldehyde
  RXN-8236.c, rxn24714; EC 1.13.12.-
2. NAD + O2 + bixin aldehyde => NADH + H+ + Norbixin
  RXN-8237.c, rxn24715; EC 1.2.1.-
3. S-Adenosyl-L-methionine + Norbixin <=> S-Adenosyl-homocysteine + Bixin
  RXN-8238.c, rxn24716; EC 2.1.1.-
4. S-Adenosyl-L-methionine + Bixin <=> S-Adenosyl-homocysteine + bixin dimethyl ester
  RXN-8239.c, rxn24717; EC 2.1.1.-
5. 2 H2O + 2 NAD + bixin aldehyde => 2 NADH + 4 H+ + Norbixin
  unnamed reaction, rxn46244

Classes: Apocarotenoid Biosynthesis; C40 Carotenoid Biosynthesis; Tetraterpenoid Biosynthesis; Carotenoid Biosynthesis; Terpenoid Biosynthesis; Secondary Metabolite Biosynthesis